Organism: Francisella philomiragia subsp. philomiragia (strain ATCC 25017 / CCUG 19701 / FSC 153 / O#319-036)

Member: tRNA (guanine-N(7)-)-methyltransferase, gene trmB (Fphi_1288), UniProt B0TXQ5, EC 2.1.1.33
  guanosine(46) in tRNA + S-adenosyl-L-methionine = N(7)-methylguanosine(46) in tRNA + S-adenosyl-L-homocysteine [RHEA:42708]
  Function: Catalyzes the formation of N(7)-methylguanine at position 46 (m7G46) in tRNA.
  Evidence for the pathway: by sequence model

Pathway: N(7)-methylguanine-tRNA biosynthesis (trna modification) in Francisella philomiragia subsp. philomiragia (strain ATCC 25017 / CCUG 19701 / FSC 153 / O#319-036).
